Curated chemical-gene interactions, Comparative Toxicogenomics Database
Organism: Helicoverpa armigera

The compound results in increased expression of mRNA:
- CYB5A (PMID 10620039)

Compound: fenvalerate (MeSH C017690)
